Organism: Zea mays
Source: GreenCells
Tissue: ears

Published markers (2):
- Zm00001d042988:  -; https://doi.org/10.1016/j.devcel.2020.12.015
- Zm00001d031463:  -; https://doi.org/10.1016/j.devcel.2020.12.015

Cell type: Adaxial meristem periphery, ears
